Automatic matches of the figure's words to Homo sapiens gene names (unchecked): PDK1, BAX, CAT

Caption: Intracellular signaling pathway through antioxidant, anti-inflammatory, and cytoprotective effects of crocin in AD (blue) and PD (purple) and both of them (orange). Crocin can exert its neuroprotective properties in AD and PD by reducing ROS, MDA and various inflammatory cytokines (TNF-α, IL-1β, IL-6, IL-10) and enzymes (iNOS) level, improving the PI3k/Akt/mTOR pathways, increasing bcl-2, GSH, SOD and CAT level, down-regulating of Erk1/2, JNK, pathways and decreasing bax, caspase 3 and 9 level. AD, Alzheimer's disease; Akt, Protein kinase B; Bax, Bcl-2-associated X protein; Bcl-2, B-cell lymphoma 2; CAT, Catalase; ERK1/2, Extracellular signal-regulated kinase 1/2; FoxO3a, Forkhead box transcription factor of the O class; GPx, Glutathione peroxidase; GSH, Glutathione; GSK-3β, Glycogen synthase kinase-3β; IL, interleukin; iNOS, Inducible nitric oxide synthase; JNK, c‐Jun N‐terminal kinase; mTOR, Mammalian target of rapamycin; NO, Nitric oxide; 8-OHdG, 8-Hydroxydeoxyguanosine; PD, Parkinson's disease; PI3K Phosphoinositide 3-kinases; ROS, Reactive oxygen species; SOD, Superoxide dismutase; TNF-α, Tumour necrosis factor-alpha
Paper: Antioxidant, anti-inflammatory and cytoprotective effects of crocin, a bioactive constituent of saffron, in Alzheimer’s and Parkinson’s diseases with a focus on molecular mechanisms: A systematic review. Zahra Tayarani-Najaran, et al. Avicenna J Phytomed. 2026;16(2). PMC13092161, F2
Pathway figure: Intracellular signaling pathway through antioxidant, anti-inflammatory, and cytoprotective effects of crocin in AD (blue) and PD (purple) and both of them (orange)
